Organism: Pelagibacter ubique (strain HTCC1062)

Sub-pathway: (R)-lactate from methylglyoxal
Step 2 of 2: Hydroxyacylglutathione hydrolase, gene gloB (SAR11_0219), UniProt Q4FP49, EC 3.1.2.6
  an S-(2-hydroxyacyl)glutathione + H2O = a 2-hydroxy carboxylate + glutathione + H(+) [RHEA:21864]
  Cofactors: Zn(2+)
  Function: Thiolesterase that catalyzes the hydrolysis of S-D-lactoyl-glutathione to form glutathione and D-lactic acid.
  Evidence for the pathway: by sequence model

Pathway: methylglyoxal degradation (secondary metabolite metabolism) in Pelagibacter ubique (strain HTCC1062).
